Heterologous Expression of Genes Related L–Malic acid Metabolism in Saccharomyces uvarum on Flavor Substances Production in Wine
Effects of Heterologous Expression of Genes Related L–Malic acid Metabolism in Saccharomyces uvarum on Flavor Substances Production in Wine. Ping Li, et al. Foods. 2024 Jul;13(13). PMC11241653, F1

Biosynthetic pathway of L–malic acid metabolism in yeast
